Coronavirus disease 2019 and thrombotic risk mechanism
Evidence-Based Practical Guidance for the Antithrombotic Management in Patients With Coronavirus Disease (COVID-19) in 2020. Eduardo Ramacciotti, et al. Clin Appl Thromb Hemost. 2020 Jan-Dec;26:1076029620936350. PMC7357049, Figure 1

Coronavirus disease 2019 and thrombotic risk mechanism. Severe acute respiratory-CoV-2 direct pulmonary and systemic infection, due to its endothelial invasion and dysfunction, activates an inflammatory response, leading to the release of inflammatory mediators. Endothelial and hemostatic activation ensues, with decreased levels of tissue factor pathway inhibitor (TFPI) and increased tissue factor. This viral infection inflammation/coagulation interplay, in association with stasis, cardiovascular diseases, and genetics, leverages the hemostatic derangement , It results in venous thromboembolism (VTE), particularly pulmonary embolism (PE), arterial thrombosis, myocardial infarction (MI), strokes, and cardiovascular death. In case of further hemostatic derangement; disseminated intravascular coagulation (DIC), whose treatment is different from PE.

Candidate Homo sapiens genes, from OCR of the figure and alias matching: SERPINE1, TF
